Kinetic measurements of one enzymatic reaction
Cavia porcellus: 11beta-hydroxysteroid dehydrogenase (EC 1.1.1.146), HSD11B1 (Q6QLL4). Source: Comparative enzymology of 11 beta -hydroxysteroid dehydrogenase type 1 from glucocorticoid resistant (Guinea pig) versus sensitive (human) species (PMID 12397058).
  reverse direction; tissue liver; rate law Michaelis-Menten; recombinant; pH 7.4, 37 °C; Vmax 7e-10 ± 3.167e-11 mol s^-1 g^-1, concentration(Cortisone) 1e-07 to 0.00012 M, concentration(NADPH) 0.0005 M, Km(Cortisone) 2.2e-06 ± 7e-07 M
  reverse direction; tissue liver; rate law Michaelis-Menten; recombinant; pH 7.4, 37 °C; Km(Cortisone) 2.8e-07 ± 2.9e-08 M, concentration(Cortisone) 1e-07 to 0.00012 M, concentration(NADPH) 0.0005 M, Vmax 4.806e-14 ± 2.778e-15 mol/s
  reverse direction; tissue liver; rate law Michaelis-Menten; recombinant; pH 7.4, 37 °C; concentration(NADPH) 0.0005 M, Vmax 3.683e-09 ± 2.65e-10 mol s^-1 g^-1, Km(Cortisone) 8.2e-06 ± 1.9e-06 M, concentration(Cortisone) 1e-07 to 0.00012 M
  reverse direction; tissue liver; rate law Michaelis-Menten; recombinant; pH 6, 37 °C; Km(Cortisone) 6e-07 ± 3e-07 M, Vmax 3.133e-07 ± 4.167e-08 mol s^-1 g^-1, kcat 0.009 ± 0.0008333 s^-1, concentration(NADPH) 0.00025 M, kcat/Km(Cortisone) 2.167e+04 ± 8333 M^-1 s^-1, concentration(Cortisone) 1e-07 to 0.00012 M
  forward direction; tissue liver; rate law Michaelis-Menten; recombinant; pH 9.2, 37 °C; Km(Cortisol) 3.1e-06 ± 9e-07 M, Vmax 1.127e-06 ± 3.333e-07 mol s^-1 g^-1, kcat/Km(Cortisol) 1.05e+04 ± 333.3 M^-1 s^-1, concentration(Cortisol) 1e-07 to 0.00012 M, concentration(NADP+) 0.0001 M, kcat 0.035 ± 0.01 s^-1
Felis silvestris catus: 11beta-hydroxysteroid dehydrogenase (EC 1.1.1.146). Source: Characterisation of 11 beta-hydroxysteroid dehydrogenases in feline kidney and liver (PMID 14732482).
  forward direction; tissue kidney; pH 7.4, 37 °C; concentration(NADP+) 0.004 M, Vmax 1.277e-08 ± 1.467e-09 mol s^-1 g^-1, concentration(unknown compound) 0.064 mg/ml, Km(Cortisol) 1.959e-06 ± 7.97e-07 M, concentration(Cortisol) 4.2e-07 to 2.5e-05 M
  reverse direction; tissue kidney; pH 7.4, 37 °C; concentration(unknown compound) 0.164 mg/ml, concentration(NADPH) 0.004 M, Km(Cortisone) 7.78e-07 ± 1.36e-07 M, Vmax 1.867e-09 ± 6.667e-11 mol s^-1 g^-1, concentration(Cortisone) 4.2e-07 to 2.5e-05 M
  reverse direction; tissue liver; pH 7.4, 37 °C; concentration(NADPH) 0.004 M, concentration(Cortisone) 4.2e-07 to 2.5e-05 M, Km(Cortisone) 1.046e-05 ± 8.4e-07 M, Vmax 3.033e-09 ± 1e-10 mol s^-1 g^-1, concentration(unknown compound) 0.232 mg/ml
Homo sapiens: 11beta-hydroxysteroid dehydrogenase (EC 1.1.1.146), HSD11B1 (P28845). Source: Functional expression, characterization, and purification of the catalytic domain of human 11-beta -hydroxysteroid dehydrogenase type 1 (PMID 11294832).
  forward direction; tissue liver; rate law Michaelis-Menten; recombinant; pH 7.6, 37 °C; concentration(NADP+) 0.0002 M, concentration(Cortisol) 2.5e-07 to 6e-05 M, Km(Cortisol) 1.4e-06 ± 6e-07 M, Vmax 1.18e-08 mol s^-1 g^-1
  reverse direction; tissue liver; rate law Michaelis-Menten; recombinant; pH 7.6, 37 °C; concentration(NADPH) 0.0002 M, Vmax 1.18e-08 mol s^-1 g^-1, concentration(Cortisone) 2.5e-07 to 6e-05 M, Km(Cortisone) 9.5e-06 ± 9e-07 M
Homo sapiens: 11beta-hydroxysteroid dehydrogenase (EC 1.1.1.146), HSD11B1 (P28845). Source: Comparative enzymology of 11 beta -hydroxysteroid dehydrogenase type 1 from glucocorticoid resistant (Guinea pig) versus sensitive (human) species (PMID 12397058).
  reverse direction; rate law Michaelis-Menten; recombinant; pH 7.4, 37 °C; Vmax 5.05e-10 ± 1.417e-10 mol s^-1 g^-1, Km(Cortisone) 1.9e-06 ± 2e-07 M, concentration(Cortisone) 1e-07 to 0.00012 M, concentration(NADPH) 0.0005 M
  reverse direction; rate law Michaelis-Menten; recombinant; pH 7.4, 37 °C; Km(Cortisone) 3.3e-07 ± 4.5e-08 M, Vmax 5.306e-14 ± 1.056e-14 mol/s, concentration(Cortisone) 1e-07 to 0.00012 M, concentration(NADPH) 0.0005 M
  reverse direction; rate law Michaelis-Menten; recombinant; pH 7.4, 37 °C; Vmax 2.5e-09 ± 1.1e-09 mol s^-1 g^-1, concentration(NADPH) 0.0005 M, Km(Cortisone) 8.9e-06 ± 2.3e-06 M, concentration(Cortisone) 1e-07 to 0.00012 M
  reverse direction; rate law Michaelis-Menten; recombinant; pH 6, 37 °C; Vmax 3.633e-07 ± 8.5e-08 mol s^-1 g^-1, Km(Cortisone) 8e-07 ± 2e-07 M, kcat 0.02667 ± 0.01167 s^-1, kcat/Km(Cortisone) 2.5e+04 ± 3333 M^-1 s^-1, concentration(Cortisone) 1e-07 to 0.00012 M, concentration(NADPH) 0.00025 M
  forward direction; rate law Michaelis-Menten; recombinant; pH 9.2, 37 °C; concentration(Cortisol) 1e-07 to 0.00012 M, Km(Cortisol) 2.9e-06 ± 4e-07 M, concentration(NADP+) 0.0001 M, kcat/Km(Cortisol) 6.333e+04 ± 5000 M^-1 s^-1, Vmax 2.468e-06 ± 3.15e-07 mol s^-1 g^-1, kcat 0.185 ± 0.04667 s^-1
Homo sapiens: 11beta-hydroxysteroid dehydrogenase (EC 1.1.1.146), HSD11B1 (P28845). Source: A rapid screening assay for inhibitors of 11beta-hydroxysteroid dehydrogenases (11beta-HSD): flavanone selectively inhibits 11beta-HSD1 reductase activity (PMID 14654249).
  reverse direction; tissue HEK-293 cell; rate law Michaelis-Menten; pH 7.4, 37 °C; Km(Cortisone) 3.44e-07 ± 3.2e-08 M, concentration(Cortisone) 0 to 1.6e-06 M, concentration(NADPH) 0.0004 M, Vmax 3.889e-10 ± 5.556e-11 mol s^-1 g^-1
  reverse direction; tissue HEK-293 cell; rate law Michaelis-Menten; pH 7.4, 37 °C; Km(Cortisone) 3.29e-07 ± 4.3e-08 M, concentration(NADPH) 0.0004 M, concentration(Cortisone) 0 to 1.6e-06 M, Vmax 3.889e-10 ± 8.333e-11 mol s^-1 g^-1
  reverse direction; tissue 3T3-L1 cell; inhibited by Flavanone
  reverse direction; tissue HEK-293 cell; inhibited by 6-Hydroxyflavanone
  reverse direction; tissue HEK-293 cell; inhibited by 4-Hydroxyflavanone
  reverse direction; tissue HEK-293 cell; inhibited by 2-Hydroxyflavanone
  reverse direction; tissue HEK-293 cell; inhibited by Glycyrrhetinate
  reverse direction; tissue HEK-293 cell; inhibited by Abietate
  reverse direction; tissue HEK-293 cell; inhibited by Methyl jasmonate
  reverse direction; tissue HEK-293 cell; inhibited by Flavanone; rate law Inhibition; pH 7.4, 37 °C; concentration(NADPH) 0.0004 M, Km(Cortisone) 7.04e-07 ± 4.8e-08 M, concentration(Cortisone) 0 to 1.6e-06 M, concentration(Flavanone) 2.5e-05 M, Vmax 3.889e-10 ± 5.556e-11 mol s^-1 g^-1
  reverse direction; tissue HEK-293 cell; inhibited by Flavanone
  reverse direction; tissue 3T3-L1 cell; inhibited by Naringenin
  reverse direction; tissue 3T3-L1 cell; inhibited by 2-Hydroxyflavanone
Homo sapiens: 11beta-hydroxysteroid dehydrogenase (EC 1.1.1.146), HSD11B1 (P28845). Source: Hexose-6-phosphate dehydrogenase determines the reaction direction of 11beta-hydroxysteroid dehydrogenase type 1 as an oxoreductase (PMID 15280030).
  reverse direction; tissue HEK-293 cell; 37 °C; kcat 0.001472 s^-1 g^-1, Vmax 1.269e-09 ± 9.722e-11 mol s^-1 g^-1, concentration(NADPH) 0.0004 M, concentration(Cortisone) 2e-08 to 2.5e-06 M, Km(Cortisone) 8.62e-07 ± 1.42e-07 M
  reverse direction; tissue HEK-293 cell; 37 °C; concentration(Cortisone) 2e-08 to 2.5e-06 M, Vmax 2.111e-10 ± 2.222e-11 mol s^-1 g^-1, concentration(NADPH) 0.0004 M, Km(Cortisone) 6.65e-07 ± 9.1e-08 M, kcat 0.0003167 s^-1 g^-1
  reverse direction; tissue HEK-293 cell; 37 °C; Km(Cortisone) 8.07e-07 ± 1.28e-07 M, Vmax 1.169e-09 ± 5.833e-11 mol s^-1 g^-1, concentration(NADPH) 0.0004 M, concentration(Cortisone) 2e-08 to 2.5e-06 M, kcat 0.00145 s^-1 g^-1
  reverse direction; tissue HEK-293 cell; 37 °C; concentration(NADPH) 0.0004 M, Km(Cortisone) 3.52e-07 ± 4.2e-08 M, Vmax 1.417e-10 ± 1.389e-11 mol s^-1 g^-1, concentration(Cortisone) 2e-08 to 2.5e-06 M, kcat 0.0004028 s^-1 g^-1
  reverse direction; tissue HEK-293 cell; 37 °C; concentration(Cortisone) 2e-08 to 2.5e-06 M, concentration(NADPH) 0.0004 M, Km(Cortisone) 2.95e-07 ± 7e-08 M, kcat 0.0005472 s^-1 g^-1, Vmax 1.611e-10 ± 1.389e-11 mol s^-1 g^-1
  reverse direction; tissue HEK-293 cell; 37 °C; kcat 0.0004806 s^-1 g^-1, concentration(Cortisone) 2e-08 to 2.5e-06 M, concentration(NADPH) 0.0004 M, Km(Cortisone) 2.54e-07 ± 8.8e-08 M, Vmax 1.222e-10 ± 1.667e-11 mol s^-1 g^-1
  forward direction; tissue HEK-293 cell; 37 °C; Km(Cortisol) 1.286e-06 ± 2.13e-07 M, concentration(Cortisol) 2e-08 to 2.5e-06 M, concentration(NADP+) 0.0004 M, kcat 0.0007917 s^-1 g^-1, Vmax 1.019e-09 ± 1.528e-10 mol s^-1 g^-1
  forward direction; tissue HEK-293 cell; 37 °C; concentration(NADP+) 0.0004 M, Vmax 7.5e-10 ± 1.778e-10 mol s^-1 g^-1, concentration(Cortisol) 2e-08 to 2.5e-06 M, kcat 0.0007528 s^-1 g^-1, Km(Cortisol) 9.96e-07 ± 2.06e-07 M
  forward direction; tissue HEK-293 cell; 37 °C; concentration(Cortisol) 2e-08 to 2.5e-06 M, kcat 0.0007389 s^-1 g^-1, concentration(NADP+) 0.0004 M, Km(Cortisol) 1.203e-06 ± 2.43e-07 M, Vmax 8.889e-10 ± 1.667e-10 mol s^-1 g^-1
  forward direction; tissue HEK-293 cell; 37 °C; kcat 7.778e-05 s^-1 g^-1, concentration(Cortisol) 2e-08 to 2.5e-06 M, Km(Cortisol) 1.317e-06 ± 1.23e-07 M, Vmax 1.028e-10 ± 2.222e-11 mol s^-1 g^-1, concentration(NADP+) 0.0004 M
  forward direction; tissue HEK-293 cell; 37 °C; Km(Cortisol) 1.093e-06 ± 1.85e-07 M, concentration(NADP+) 0.0004 M, Vmax 4.833e-10 ± 8.333e-11 mol s^-1 g^-1, kcat 0.0004417 s^-1 g^-1, concentration(Cortisol) 2e-08 to 2.5e-06 M
  forward direction; tissue HEK-293 cell; 37 °C; Vmax 7.222e-11 ± 1.944e-11 mol s^-1 g^-1, concentration(Cortisol) 2e-08 to 2.5e-06 M, kcat 6.667e-05 s^-1 g^-1, Km(Cortisol) 1.103e-06 ± 2.72e-07 M, concentration(NADP+) 0.0004 M
Mesocricetus auratus: 11beta-hydroxysteroid dehydrogenase (EC 1.1.1.146), HSD11B1 (Q6R0J2). Source: Purification and characterization of hamster liver microsomal 7alpha-hydroxycholesterol dehydrogenase. Similarity to type I 11beta-hydroxysteroid dehydrogenase (PMID 9632680).
  forward direction; tissue liver

Reaction: NADP+ + Cortisol <-> H+ + NADPH + Cortisone (SABIO-RK)